UMP biosynthesis via salvage pathway in Toxoplasma gondii

Class: Pyrimidine metabolism

Sub-pathway: UMP from uracil
Step 1 of 1: Uracil phosphoribosyltransferase, gene uprt, UniProt Q26998, EC 2.4.2.9
  UMP + diphosphate = 5-phospho-alpha-D-ribose 1-diphosphate + uracil [RHEA:13017] PMID:11773618, PMID:9247925
  Cofactors: Mg(2+)
  Regulation: Allosterically activated by GTP. Binding of GTP leads to 5-time activation of the enzyme.
